NOS1
Type: protein
Organism: Homo sapiens
Identifier: P29475
Protein name: Nitric oxide synthase 1

Curated causal relations that act on it:
1. DLG4 (MAGUK scaffold protein DLG4) up-regulates the activity of NOS1 by binding.
  Evidence (PMID 11052931; Homo sapiens, neuron): Neuronal NOS, a Ca2+-activated form of NOS, can bind to PSD-95 through a class III PDZ domain interaction in which its own amino-terminal PDZ domain binds to a PDZ domain of PSD-95. PSD-95 may concentrate nNOS near the NMDA receptor at postsynaptic sites in these neurons.
2. PRKD1 (Serine/threonine-protein kinase D1) up-regulates the activity of NOS1 by phosphorylation at Ser1417 (TNRLRSEsIAFIEES).
  Evidence (PMID 24740233; Homo sapiens): In addition, we demonstrate that protein kinase D1 activates nNOS by phosphorylating the activatory residue Ser1412, leading to increased ·NO production, hence establishing a novel role of PKD in the regulation of ·NO synthesis. PKD1 phosphorylates nNOS at activatory Ser 1412 in vitro and in live cells.
3. SNTA1 (Alpha-1-syntrophin) up-regulates NOS1 by relocalization.
  Evidence (PMID 12456711; Homo sapiens, skeletal muscle): biochemical studies showed that the N-terminal PDZ domain of nNOS binds to a similar PDZ domain of syntrophin (Fig. 1), a dystrophin-associated protein
4. CAMK1 (Calcium/calmodulin-dependent protein kinase type 1) down-regulates the activity of NOS1 by phosphorylation at Ser852 (SYKVRFNsVSSYSDS).
  Evidence (PMID 10400690; in vitro): It was found that purified recombinant nNOS was phosphorylated by CaM-K Ialpha, CaM-K IIalpha, and CaM-K IV at Ser847 in vitro. Replacement of Ser847 with Ala (S847A) prevented phosphorylation by CaM kinases. Phosphorylated recombinant wild-type nNOS at Ser847 (approximately 0.5 mol of phosphate incorporation into nNOS) exhibited a 30% decrease of Vmax with little change of both the Km for L-arginine and Kact for CaM relative to unphosphorylated enzyme. The activity of mutant S847D was decreased to a level 50-60% as much as the wild-type enzyme. The decreased NOS enzyme activity of phosphorylated nNOS at Ser847 and mutant S847D was partially due to suppression of CaM binding, but not to impairment of dimer formation which is thought to be essential for enzyme activation.
5. CAMK2A (Calcium/calmodulin-dependent protein kinase type II subunit alpha) down-regulates the activity of NOS1 by phosphorylation at Ser852 (SYKVRFNsVSSYSDS).
  Evidence (PMID 10400690): It was found that purified recombinant nNOS was phosphorylated by CaM-K Ialpha, CaM-K IIalpha, and CaM-K IV at Ser847 in vitro. Replacement of Ser847 with Ala (S847A) prevented phosphorylation by CaM kinases. Phosphorylated recombinant wild-type nNOS at Ser847 (approximately 0.5 mol of phosphate incorporation into nNOS) exhibited a 30% decrease of Vmax with little change of both the Km for L-arginine and Kact for CaM relative to unphosphorylated enzyme. The activity of mutant S847D was decreased to a level 50-60% as much as the wild-type enzyme. The decreased NOS enzyme activity of phosphorylated nNOS at Ser847 and mutant S847D was partially due to suppression of CaM binding, but not to impairment of dimer formation which is thought to be essential for enzyme activation.
6. CAMK4 (Calcium/calmodulin-dependent protein kinase type IV) down-regulates the activity of NOS1 by phosphorylation at Ser852 (SYKVRFNsVSSYSDS).
  Evidence (PMID 10400690): It was found that purified recombinant nNOS was phosphorylated by CaM-K Ialpha, CaM-K IIalpha, and CaM-K IV at Ser847 in vitro. Replacement of Ser847 with Ala (S847A) prevented phosphorylation by CaM kinases. Phosphorylated recombinant wild-type nNOS at Ser847 (approximately 0.5 mol of phosphate incorporation into nNOS) exhibited a 30% decrease of Vmax with little change of both the Km for L-arginine and Kact for CaM relative to unphosphorylated enzyme. The activity of mutant S847D was decreased to a level 50-60% as much as the wild-type enzyme. The decreased NOS enzyme activity of phosphorylated nNOS at Ser847 and mutant S847D was partially due to suppression of CaM binding, but not to impairment of dimer formation which is thought to be essential for enzyme activation.
7. PRKCA (Protein kinase C alpha type) acts, with unknown effect, on NOS1.
  Evidence (PMID 1375933; in vitro): We now report that NOS is stoichiometrically phosphorylated by cAMP dependent protein kinase, protein kinase C, and calcium/calmodulin-dependent protein kinase, with each kinase phosphorylating a different serine site on NOS.
8. PRKACA (cAMP-dependent protein kinase catalytic subunit alpha) acts, with unknown effect, on NOS1 by phosphorylation.
  Evidence (PMID 1375933; in vitro): NOS is stoichiometrically phosphorylated by PKA, PKC, and CaMK, with each enzyme predominantly phosphorylating a distinct serine. CPT-CAMP has no effect on NOS activity